A human gene variant entry

Variations:
* mutations; OmimVar: 138300

Networks:
* Glutathione biosynthesis (nt06026)

Diseases:
* Anemia due to disorders of glutathione metabolism (H00668)

The variant described above: GSR deficiency
KEGG variant 2936v1, Homo sapiens
Type: Loss of function
Gene: GSR  glutathione-disulfide reductase

References:
* Kamerbeek NM et al. Molecular basis of glutathione reductase deficiency in human blood cells. Blood 109:3560-6 (2007) PMID:17185460
